Curated chemical-gene interactions, Comparative Toxicogenomics Database
Organism: Sus scrofa

Interactions in context:
- CYP2B6B protein results in decreased susceptibility to the compound (PMID 16315095)

Compound: pendimethalin (MeSH C030856)
